DOK1: innate immunity interactions
Curated in InnateDB. Organism: Homo sapiens.

- IKBKB physically interacts with DOK1 (physical interaction). anti tag coimmunoprecipitation, kidney cell line, PMID 15574499; coimmunoprecipitation, B cell, B-lymphoblastoid cell line, PMID 15574499
- ITGB2 physically interacts with DOK1 (physical interaction). pull down, PMID 12606711
- ITGB7 physically interacts with DOK1 (physical interaction). pull down, PMID 12606711
- Phosphorylation of DOK1 by IKBKB (phosphorylation; IKBKB as enzyme, DOK1 as enzyme target). in-gel kinase assay, PMID 15574499